EC 1.14.14.104: vinorine hydroxylase (BRENDA)
KEGG pathways: Biosynthesis of secondary metabolites; Indole alkaloid biosynthesis
MetaCyc pathways: ajmaline and sarpagine biosynthesis

Falkenhagen, H.; Stoeckigt, J. Enzymic biosynthesis of vomilenine, a key intermediate of the ajmaline pathway, catalyzed by a novel cytochrome P450-dependent enzyme from plant cell cultures of Rauwolfia serpentina (1995), Z. Naturforsch. C, 50, 45-53.
Organisms: Rauvolfia serpentina
Natural substrates and products: vinorine + [reduced NADPH-hemoprotein reductase] + O2 -> vomilenine + [oxidized NADPH-hemoprotein reductase] + H2O (enzyme is involved in the biosynthesis of the alkaloid ajmaline)
Substrates and products: vinorine + [reduced NADPH-hemoprotein reductase] + O2 -> vomilenine + [oxidized NADPH-hemoprotein reductase] + H2O
Cofactors: cytochrome P-450
Inhibitors (-): CO; cytochrome c; ketoconazole
KM: 26 mM for vinorine
pH optimum: 8.3
Temperature optimum: 40 °C
Storage: -28°C, 20% sucrose, no loss of activity

Dang, T.T.; Franke, J.; Tatsis, E.; O'Connor, S.E. Dual catalytic activity of a cytochrome P450 controls bifurcation at a metabolic branch point of alkaloid biosynthesis in Rauwolfia serpentina (2017), Angew. Chem. Int. Ed. Engl., 56, 9440-9444 .
Organisms: Rauvolfia serpentina
Protein: VH (A0A218NGS0)
Natural substrates and products: the enzyme also catalyzes the non-oxidative isomerization of the ajmaline precursor vomilenine to perakine; vinorine + [reduced NADPH-hemoprotein reductase] + O2 -> vomilenine + [oxidized NADPH-hemoprotein reductase] + H2O
Substrates and products: product analysis by NMR spectroscopy. The stereoselectivity of the enzyme cannot be determined, since the vomilenine isomers cannot be separated
Cofactors: cytochrome P-450; NADPH-hemoprotein reductase (A flavoprotein containing both FMN and FAD. This enzyme catalyses the transfer of electrons from NADPH, an obligatory two-electron donor, to microsomal P-450 monooxygenases, EC 1.14.14._)
KM: Michaelis-Menten-type reaction kinetics; 0.0068 mM for vinorine (pH 6.5, 30°C, recombinant enzyme)
Function: metabolism (in plant-derived ajmalan alkaloid pathways, the biosynthetic intermediate vomilenine can be transformed into the anti-arrhythmic compound ajmaline, or alternatively, can isomerize to form perakine, an alkaloid with a structurally distinct scaffold. Enzyme vinorine hydroxylase, a cytochrome P450 enzyme, hydroxylates vinorine to form vomilenine, which exists as a mixture of rapidly interconverting epimers (with 21-epi-vomilenine). The cytochrome P450 also catalyzes the non-oxidative isomerization of the ajmaline precursor vomilenine to perakine. Alkaloid network in Rauwolfia serpentina from strictosidine, overview); proposed reaction mechanism for the isomerization of vomilenine to perakine, the introduction of a hydroxy group at C-21 allows opening of the ring via the newly formed hemiaminal. The resulting amine can then undergo a Michael addition to form perakine, overview. The conversion of vomilenine into perakine is enzymatically catalyzed by vinorine hydroxylase; physiological function (the unusual dual catalytic activity of vinorine hydroxylase provides a control mechanism for the bifurcation of the alkaloid pathway branches)
Localisation: microsome
pH optimum: 6.5 (hydroxylation reaction)
Temperature optimum: 30 °C
Cloning: gene CYP5437, unrooted neighbor-joining phylogenetic tree, recombinant expression
Names used: CYP5437; CYP82S18; cytochrome P450_5437; vinorine hydroxylase